A biochemical reaction

Equation:
trans-Dec-2-enoyl-[acp] <=> cis-Dec-3-enoyl-[acp]

Compounds:
* cis-Dec-3-enoyl-[acp] (C04180, C10H17OSR)
* trans-Dec-2-enoyl-[acp] (C05754, C10H17OSR)

Substrate-product pairs:
* cis-Dec-3-enoyl-[acp] / trans-Dec-2-enoyl-[acp] (RC01078)

Pathways:
* Fatty acid biosynthesis (map00061)

The reaction described above: decenoyl-[acyl-carrier-protein] Delta2-trans-Delta3-cis-isomerase
KEGG reaction R07639

Enzymes:
* trans-2-decenoyl-[acyl-carrier protein] isomerase (EC 5.3.3.14)

Orthologs:
* 3-hydroxyacyl-[acyl-carrier protein] dehydratase / trans-2-decenoyl-[acyl-carrier protein] isomerase (fabA, K01716): E. coli fabA
* trans-2-decenoyl-[acyl-carrier protein] isomerase (fabM, K18474)

Cross-references:
* RHEA: 23571
